Aromatic Acid Breakdown in Escherichia coli 536
Subsystem of iECP_1309, a genome-scale metabolic model of Escherichia coli 536. It holds 1 reaction and 4 genes.

reaction | equation | compartment | EC | gene rule | PMID
Phenylacetic acid transport via outer membrane porin | Phenylacetic acid [extracellular space] <=> Phenylacetic acid [periplasm] | several | - | ECP_0270 or ECP_0940 or ECP_1402 or ECP_2258 | -